Candidate Homo sapiens genes, from OCR of the figure and alias matching: IL11RA, LAT, CLC, AR, CNTFR, LIFR, LIF, OSM, OSMR
Candidate Mus musculus genes, from OCR of the figure and alias matching: Loricrin, Jak1, Jak2, Ad, Stat3, Lat, Ar, da, Lifr, Lif, Osm, Osmr

Caption: Structural features of the IL-6 family cytokine complexes and associated human phenotypes.Upon cytokine ligand engagement, GP130 forms hexameric (IL-6 and IL-11) and heterotrimeric (or heteroquaternery) complexes (IL-27, OSM, LIF, CT-1, CLC and CNTF) with subsequent signal transduction mediated through the JAK/STAT pathway and canonical STAT3 activation. The IL-6 family related cytokine IL-31 is shown since it signals via overlapping receptors and explains combinatorial phenotypes. Mendelian disorders caused by defects in IL-6 family cytokine signalling components are illustrated and inheritance patterns are indicated.
Paper: Inborn errors of IL-6 family cytokine responses. Yin-Huai Chen, et al. Curr Opin Immunol. 2021 Oct;72:135-145. PMC8591178, F1
Pathway figure: Inborn errors of IL-6 family cytokine responses
